Organism: Homo sapiens

Regulation collected from pathway and interaction resources:
- HIPK2 (Homeodomain-interacting protein kinase 2) acts on [this gene product] [HPRD, PhosphoPoint; PMID 14667819]
- Binding partners, no direction known: [this gene product] [HINT, HPRD; PMID 32494597, 14667819, 15296731]

Intercellular roles and location: cell surface, extracellular, plasma membrane, receptor, transmembrane, transporter

Target: SLC7A9
Identifier: P82251
Protein name: b(0,+)-type amino acid transporter 1